# Map3k2 (mitogen-activated protein kinase kinase kinase 2)

Organism: Mus musculus
Source: PhosphoSitePlus kinase-substrate dataset
Notation: residue and position, then seven residues on each side, with modifiable residues in lower case

Substrates (4):
- Map3k2 (mitogen-activated protein kinase kinase kinase 2): T283 EYNDGRKtFPRARRT (in vivo); S520 LsGtGMKsVTGTPYW in Pkinase (in vivo)
- Ncf1 (neutrophil cytosolic factor 1): S208 KRGWVPAsYLEPLDS (in vivo and in vitro, human kinase)
- Ripk4 (receptor-interacting serine-threonine kinase 4): T184 SMDGLFGtIAYLPPE in Pkinase (in vivo and in vitro, human kinase)
- Ctnnb1 (catenin beta 1): S675 QDykKRLsVELtSsL (in vivo)
